Curated lipid reactions of one Chenopodium album enzyme (SwissLipids):

1. H2O + chlorophyll a => H+ + phytol + chlorophyllide a (RHEA:38012)

Together, these records describe CACLH (Chlorophyllase type 0, Q9LE89), Chenopodium album.